Regulated entity: CCN3
Type: protein
Organism: Homo sapiens
Identifier: P48745
Protein name: CCN family member 3

Curated causal relations that act on it:
- MZF1 (Myeloid zinc finger 1) increases the expression of CCN3 by transcriptional regulation (indirect).
  Evidence (PMID 25899830; Homo sapiens): we report the regulation of the CTGF and NOV genes by Myeloid Zinc Finger-1 (MZF-1), a hematopoietic transcription factor. We show the interaction of MZF-1 with the CTGF and NOV promoters in several cell types. Up-regulation of MZF-1 via calcitriol and vitamin A induces expression of CTGF and NOV, implicating a role for these vitamins in the functions of these two genes. Lastly, knockdown of MZF1 reduces levels of CTGF and NOV.